Relations of Homo sapiens LINC00696 in Comparative Toxicogenomics Database, through Pathway Commons

LINC00696 is affected by benzo[a]pyrene [PMID 27901495]; permethrin [PMID 37047231]; valproic acid [PMID 29154799].